Relations of Homo sapiens CCDC92B in Comparative Toxicogenomics Database, through Pathway Commons

CCDC92B is affected by Aflatoxin B2 alpha [PMID 30157460]; N(alpha)-methyl-L-tryptophan [PMID 31054353].